Organism: Bacillus thuringiensis subsp. konkukian (strain 97-27)

Sub-pathway: GMP from XMP (L-Gln route)
Step 1 of 1: GMP synthase [glutamine-hydrolyzing], gene guaA (BT9727_0240), UniProt Q6HPC6, EC 6.3.5.2
  XMP + L-glutamine + ATP + H2O = GMP + L-glutamate + AMP + diphosphate + 2 H(+) [RHEA:11680]
  Evidence for the pathway: by sequence model

Pathway: GMP biosynthesis (purine metabolism) in Bacillus thuringiensis subsp. konkukian (strain 97-27).
